microRNA: hsa-miR-6740-3p
Species: Mus musculus
Database: miRTarBase
Content: experimentally tested microRNA to target interactions; genes are those of the organism named

Weak evidence from HITS-CLIP聽, PMID 24038734 (1):
- Hmox1 (heme oxygenase 1)
